Raph1 (MGI:MGI:1924550)
GO-CAM causal activity model. Organism: Mus musculus.

Annotated activities:
- Raph1 acts causally upstream of or within axon extension (occurs in CNS neuron (sensu Vertebrata); occurs in hippocampus) [PMID 20417104]
- Raph1 has protein binding; input Vasp [PMID 20417104]
- Raph1 has protein binding; input Evl [PMID 20417104]
- Raph1 has protein binding; input Enah [PMID 20417104]
Other statements:
- Raph1 (located in cell leading edge (part of hippocampus; part of CNS neuron (sensu Vertebrata))) [PMID 20417104]